cysteine/O-acetylserine efflux protein
KEGG ortholog K11249
Symbol: eamB

## Functional classification
  KEGG Orthology (KO) > Brite Hierarchies > Protein families: signaling and cellular processes > Transporters
  Transporters > Other transporters > Electrochemical potential-driven transporters

## Genes in model organisms
  Escherichia coli K-12 MG1655: eamB

## Cross-references
  COG: COG1280
  TC: 2.A.76.1.4

## References
  Franke I et al. YfiK from Escherichia coli promotes export of O-acetylserine and cysteine. J Bacteriol 185:1161-6 (2003) PMID:12562784 [E.coli]
